Organism: Escherichia coli K-12 MG1655
Source: RegulonDB 14.5
Location: 2737154-2737542, forward strand
Promoter sequences: the transcription start is the capital letter

Genes in order:
1. raiA (b2597): ribosome-associated inhibitor A
2. raiZ (b4805): small RNA RaiZ

Transcription units:
- raiA, raiZ, from promoter raiAp (sigma32), start -50 from raiA, sequence aaaagattcgttgacaaaaagtgacaaaattatgagattttcatcacacattttgacatcAggaacggtatgctgaattca; activated by CRP-cyclic-AMP; ends at a mapped terminator. Weak evidence, PMID 2181444, 23475967, 31992590, 11168583, 23564175.

Operon: raiAZ
